Possible Homo sapiens genes, matched automatically to the figure's text: CGAS, IRF3, TBK1

Caption: Schematic illustration of the cGAS/STING pathway. Cyclic guanosine monophosphate adenosine monophosphate synthase (cGAS), which is freely present in the cytosol, binds to both exogenous and endogenous double-stranded DNA (dsDNA). Viruses and bacteria can be sources of exogenous dsDNA, while endogenous dsDNA mainly originates from cell apoptosis, auto cellular death, and mitochondrial damage. After binding to dsDNA, cGAS catalyzes a reaction between ATP and GTP to form 2′,3′-cGAMP. 2′,3′-cGAMP then binds to the ‘stimulator of interferon genes’ (STING), located on the membrane of the endoplasmic reticulum (ER), triggers a conformational change and subsequently activates STING. The activated STING is transported to the Golgi apparatus via the coatomer protein complex I (COP I), where it phosphorylates TANK-binding kinase 1 (TBK1) to form a tetramer. TBK1 then phosphorylates interferon regulatory factor 3 (IRF3), which dimerizes and enters the nucleus together with nuclear factor kappa B (NF-κB) to induce the expression of type 1 interferons, as well as other proinflammatory cytokines. Many chemical compounds are known to modulate the cGAS/STING signaling pathway (see green and red box). Created in BioRender. Kaddatz, H. (2025) https://BioRender.com/9kzlnt0 (accessed on 17 May 2025)
Paper: The cGAS/STING Pathway: Friend or Foe in Regulating Cardiomyopathy. Weiyue Wang, et al. Cells. 2025 Jun;14(11). PMC12153880, F1
Pathway figure: The cGAS/STING pathway
